SRM (spermidine synthase)
Signalling relations curated in SPIKE. Organism: Homo sapiens.

- Interacts with: IKBKE (Y2H) [PMID 17145710]